RIPK2: pathway-derived functional interactions
Reactome functional interaction network. Organism: Homo sapiens.

RIPK2 acts on [activation] STAT4.
RIPK2 acts on [catalysis] BCL10, CARD11, MAP2K3, MAP2K4, MAP2K6, MAP2K7, PDPK1.
RIPK2 acts on and is acted on by [activation, catalysis, same complex, shared input] IKBKG.
RIPK2 acts on and is acted on by [activation, catalysis] CHUK, IKBKB.
RIPK2 acts on and is inhibited (-) by [activation, inhibition] NTRK1.
RIPK2 is acted on by [activation, same complex, shared input] MAP3K7, TAB1, TAB2, TAB3.
RIPK2 is acted on by [activation] MYD88.
RIPK2 is acted on by [catalysis, same complex, shared input] TRAF6.
RIPK2 is acted on by [catalysis, shared input] TNFAIP3.
RIPK2 is acted on by [catalysis] CYLD, ITCH, UBE2N, UBE2V1.
RIPK2 is functionally linked, without direction, to [same complex, shared input] CARD9, IRAK1, NGFR, NOD1, NOD2, PRKCI, PRKCZ, SQSTM1.
RIPK2 is functionally linked, without direction, to [same reaction] IL12A, IL12B, IL12RB1, IL12RB2, JAK2, TYK2.
RIPK2 is functionally linked, without direction, to [shared input] BEX1.
RIPK2 is inhibited by (-) [inhibition, same complex, shared input] NGF.